ciglitazone
Rattus norvegicus, Comparative Toxicogenomics Database, MeSH C039671

Ciglitazone results in decreased expression of mRNA:
- Aldh1a1, Aqp1, Atp1b1, Atp1b3, Cadm1, Cdh1, Col11a1, Col4a1, Col4a5, Col5a1, Cp, Cpm, Efemp1, Gstm2, Gstt3, Hif1a, Lama1, Lamb2, Mxra8, Plod2, Pxdn, Slc24a2, Slc24a4, Sod3 (PMID 22193206)
- Cdk4 (PMID 20578043)

Ciglitazone results in increased expression of mRNA:
- Cebpb, Dnajb5, Dusp1, Emp1, Flnc, Fos, Gadd45g, Ier2, Jun, Klf4, Srxn1, Tnfrsf12a, Tpm3, Trib3 (PMID 22193206)
- Ccnd1, Cdkn1b (PMID 20578043)

Ciglitazone results in increased expression of protein:
- Bad, Bax (PMID 12065618)
- Pten (PMID 20578043)

Ciglitazone results in increased phosphorylation of protein:
- Mapk1, Mapk3 (PMID 20578043)
- Tbc1d4 (PMID 18063688)

Ciglitazone results in decreased susceptibility to protein modified form:
- Agt (PMID 16820301)

Ciglitazone affects the localization of protein:
- Pparg (PMID 20578043)

Ciglitazone results in decreased activity of protein:
- Thra (PMID 16023420)

Interactions in context:
- BAX mRNA affects the susceptibility to ciglitazone (PMID 12065618)
- ciglitazone inhibits the reaction [Triiodothyronine results in increased expression of COL10A1 mRNA] (PMID 16023420)
- ciglitazone binds to and results in increased activity of PPARG protein (PMID 18063688)
- [ciglitazone binds to and results in increased activity of PPARG protein] which results in increased transport of Glucose (PMID 18063688)
- ciglitazone inhibits the reaction [Glycerol results in decreased expression of PPARG protein] (PMID 16820301)
- ciglitazone promotes the reaction [PAR-1-activating peptide results in increased expression of PTGS2 protein] (PMID 19954759)
- ciglitazone promotes the reaction [[PAR-1-activating peptide results in increased expression of PTGS2 protein] which results in increased abundance of Dinoprostone] (PMID 19954759)

Effects on cell and tissue processes:
- ciglitazone results in decreased apoptotic process, in Liver (PMID 19926821)
- ciglitazone inhibits the reaction [Estradiol results in increased cell population proliferation], in Myocytes, Smooth Muscle, Cell Line (PMID 12649180)
- ciglitazone results in decreased cell population proliferation, in Neuroglia, Cell Line, Transformed (PMID 20578043)
- PTEN protein affects the reaction [ciglitazone results in decreased cell population proliferation], in Neuroglia, Cell Line, Transformed (PMID 20578043)
